MNXR108095: 17alpha-hydroxyprogesterone,NADPH-hemoprotein reductase:oxygen oxidoreductase (21-hydroxylating)

Reaction: [Reduced NADPH---hemoprotein reductase] + 17alpha-hydroxyprogesterone + O2 = 11-deoxycortisol + [Oxidized NADPH---hemoprotein reductase] + H2O
Not balanced or not checked.
EC numbers: 1.14.14.16 (steroid 21-monooxygenase)

The same reaction in each source database:
- KEGG R03326 (17alpha-hydroxyprogesterone,NADPH-hemoprotein reductase:oxygen oxidoreductase (21-hydroxylating)): 17alpha-Hydroxyprogesterone + [Reduced NADPH---hemoprotein reductase] + Oxygen <=> 11-Deoxycortisol + [Oxidized NADPH---hemoprotein reductase] + H2O
